pyruvate fermentation to (S)-lactate (MetaCyc pathway; reactions matched in BKMS-react)

1. (S)-lactate + NAD+ = pyruvate + NADH + H+
   enzyme: L-lactate dehydrogenase (EC 1.1.1.27) [Homo sapiens LDHAL6A, LDHAL6B, LDHA, LDHB, LDHC; Mus musculus Ldha, Ldhb, Ldhc; Bacillus subtilis subsp. subtilis str. 168 ldh]; D-lactate dehydrogenase (EC 1.1.1.28) [Escherichia coli K-12 ldhA]; L-2-hydroxycarboxylate dehydrogenase (NAD+) (EC 1.1.1.337); malate dehydrogenase (EC 1.1.1.37) [Homo sapiens MDH1, MDH2, PHGDH; Mus musculus Mdh1, Mdh2; Saccharomyces cerevisiae S288C MDH2, MDH1, MDH3; Escherichia coli K-12 mdh; Arabidopsis thaliana MDH1, MDH2, MDH3, At1g53240, At3g15020, At3g47520, PMDH1, PMDH2; Bacillus subtilis subsp. subtilis str. 168 mdh]; L-2-hydroxycarboxylate dehydrogenase [NAD(P)+] (EC 1.1.1.375); malate dehydrogenase (oxaloacetate-decarboxylating) (EC 1.1.1.38) [Homo sapiens ME2; Mus musculus Me2; Saccharomyces cerevisiae S288C MAE1; Escherichia coli K-12 maeA; Bacillus subtilis subsp. subtilis str. 168 mleA, maeA, malS]
   note: natural substrates
   ids: KEGG R00703; MetaCyc L-LACTATE-DEHYDROGENASE-RXN; SABIO-RK 61; BRENDA BR29287
Gene names in square brackets are Swiss-Prot proteins with that EC number.